Hemicellulose degradation locus of Segatella copri DSM 18205 (PUL0761)
============================================================

Experimentally studied polysaccharide utilization locus (dbCAN-PUL).
Substrate: Hemicellulose
Direction: degradation
Organism: Segatella copri DSM 18205
Genome: NZ_CP102288.1, 3016180-3034875
Loci: NQ544_12655-NQ544_12700
Evidence: RNA-seq, qRT-PCR, gas chromatography and mass spectrometry, thin layer chromatography
PMID: 39636128
CAZyme families: GH10,GH35,GH43_1,GH67

Genes in order:

NQ544_RS12655, 1-393 (-): endo-1,4-beta-xylanase
NQ544_RS12660, 624-2567 (-): RagB/SusD family nutrient uptake outer membrane protein
NQ544_RS12665, 2580-5543 (-): transporter, TC 1.B.14.6.1
NQ544_RS12670, 5920-7566 (-): CAZyme, GH35
NQ544_RS12675, 7559-9565 (-): CAZyme, GH67
NQ544_RS12680, 9649-13569 (-): transcription factor, HTH_AraC,HTH_AraC,DBD-SUPERFAMILY + 0036286,DBD-SUPERFAMILY + 0035607
NQ544_RS12685, 13821-15026 (+): SGNH/GDSL hydrolase family protein
NQ544_RS12690, 15092-16525 (+): transporter, TC 2.A.2.3.2
NQ544_RS12695, 16596-17687 (+): CAZyme, GH10
NQ544_RS12700, 17734-18696 (+): CAZyme, GH43_1